Organism: Shewanella putrefaciens (strain CN-32 / ATCC BAA-453)

Sub-pathway: (S)-dihydroorotate from bicarbonate
Step 3 of 3: Dihydroorotase, gene pyrC (Sputcn32_2994), UniProt A4Y9S5, EC 3.5.2.3
  (S)-dihydroorotate + H2O = N-carbamoyl-L-aspartate + H(+) [RHEA:24296]
  Cofactors: Zn(2+)
  Function: Catalyzes the reversible cyclization of carbamoyl aspartate to dihydroorotate.
  Evidence for the pathway: by sequence model

Sub-pathway: orotate from (S)-dihydroorotate (quinone route)
Step 1 of 1: Dihydroorotate dehydrogenase (quinone), gene pyrD (Sputcn32_2194), UniProt A4Y7I2, EC 1.3.5.2
  (S)-dihydroorotate + a quinone = orotate + a quinol [RHEA:30187]
  Cofactors: FMN
  Location: Cell membrane; Peripheral membrane protein
  Evidence for the pathway: by sequence model

Pathway: UMP biosynthesis via de novo pathway (pyrimidine metabolism) in Shewanella putrefaciens (strain CN-32 / ATCC BAA-453).
